Organism: Natronomonas pharaonis (strain ATCC 35678 / DSM 2160 / CIP 103997 / JCM 8858 / NBRC 14720 / NCIMB 2260 / Gabara) (Halobacterium pharaonis)

Sub-pathway: L-lysine from L-alpha-aminoadipate (Thermus route)
Step 3 of 5: Putative [LysW]-L-2-aminoadipate/[LysW]-L-glutamate phosphate reductase, gene lysY (NP_5260A), UniProt Q3IMD8, EC 1.2.1.103, 1.2.1.106
  [amino-group carrier protein]-C-terminal-N-(1-carboxy-5-oxopentan-1-yl)-L-glutamine + phosphate + NADP(+) = [amino-group carrier protein]-C-terminal-N-(1-carboxy-5-phosphooxy-5-oxopentan-1-yl)-L-glutamine + NADPH + H(+) [RHEA:41948]
  [amino-group carrier protein]-C-terminal-gamma-(L-glutamyl-5-semialdehyde)-L-glutamate + phosphate + NADP(+) = [amino-group carrier protein]-C-terminal-gamma-(5-phospho-L-glutamyl)-L-glutamate + NADPH + H(+) [RHEA:52668]
  Location: Cytoplasm
  Evidence for the pathway: by sequence model

Pathway: L-lysine biosynthesis via AAA pathway (amino-acid biosynthesis) in Natronomonas pharaonis (strain ATCC 35678 / DSM 2160 / CIP 103997 / JCM 8858 / NBRC 14720 / NCIMB 2260 / Gabara) (Halobacterium pharaonis).
